GINsim logical model, repository ozlembahar/devo-logic: Inputs-reduced


Species
- Hh: levels 0-1; fixed
- Patched: symbol Ptc; levels 0-1. In the embryo, the distribution of Hh is regulated by the receptor Patched (Ptc).  In the absence of Hh binding, Ptc suppresses the function of Smoothened (Smo) (Taipale et al., 2002).  ﻿Although Ptc represses gsb expression in row 4 cells, this regulatory interaction is absent in row 5 cells and both genes are expressed.  ﻿Although Ptc represses gsbexpression in row 4 cells, this regulatory interaction is absent in row 5 cells and both genes are expressed (Fig. 4). The ability of cells in row 5 to express gsb, in spite of the presence of Ptc, enables these cells to assume row 5 rather than ro
- Smo: levels 0-1
- Pka: levels 0-1
- Ci: symbol Ci_act; levels 0-1. Cubitus interruptus (Ci) is the downstream transcription factor of Hh signalling (Hosono et al., 2003).  Ci exists in an activatory and an inhbitory forms.  Th node Ci here represents the activatory form. Hh signalling prmotes promotes the development of VM and FB via Ci (Azpiazu et al., 1996 ; Reichmann et al.,1998).
- Ci: symbol Ci_rep; levels 0-1. Cubitus interruptus (Ci) is the downstream transcription factor of Hh signalling (Hosono et al., 2003).  Ci exists in an activatory and an inhbitory forms.  Th node Ci here represents the activatory form. Hh signalling prmotes promotes the development of VM and FB via Ci (Azpiazu et al., 1996 ; Reichmann et al.,1998).
- Wg: levels 0-1; fixed
- Fz: levels 0-1
- Arm: levels 0-1
- Pan: levels 0-1
- Epidermal growth factor receptor: symbol Egfr; levels 0-1; fixed. DER (Drosophila Epidermal growth factor Receptor homolog), has been shown to fulfill multiple roles during  development. In the embryo, it plays a role in the establishment of ventral ectodermal fates and differentiation of the midline glial cells (Raz and Shilo, 1991, 1992), Malpighian tubule development (Baumann and Skaer, 1993), germ-band retraction, and head development (Schejter and Shilo, 1989; Clifford and Schiipbach 1990).  During imaginal disc development, DER was shown to be essential for the proliferation of disc cells (Clifford and  Schfpbach, 1990), vein and bristle formation in t
- Rolled or MAPK, dpERK: symbol Rl; levels 0-1. Rolled (RL) is essential to the proper functioning of the RAS signalling pathway. After phosphorylation by  DSOR1 and translocation in the nucleus, RL phosphorylates PNT, enabling it to activate pathway target genes.   Cells with a loss of function in rolled, as expected, produce the same cell-death phenotype as seen in an EGF loss of function [43]
- Pointed: symbol Pnt; levels 0-1
- pGro: levels 0-1
- Gro: levels 0-1
- wg: levels 0-1
- en: levels 0-1
- hh: levels 0-1
- vnd: levels 0-1. ﻿We find that in vnd embryos, intermediate column markers are ectopically expressed in the ventral column. Ind is detected in both ventral and intermediate column neuroectoderm (Fig. 3B; Table 1) and neuroblasts (Fig. 3E; Table 1), although because some ventral neuroblasts do not form in vnd embryos, the intermediate column neu- roblasts often shift to a more ventral position (Fig. 3E). The intermediate column marker Huckebein is also de- tected in both the ventral and intermediate columns of row 3 neuroectoderm (Fig. 3H; Table 1) and neuroblasts (13% in the ventral column; n = 311 hemisegment
- ind: levels 0-1
- msh: levels 0-1. ﻿where the msh domain is patterned due to repression of dpp  ﻿Strong repression of ind in dorsal neuro- ectodermal cells near the epidermal source of Dpp relieves Ind-dependent repression ofmsh in adorsal-most stripe ofneuroectodermal cells. Con- sistent with these genetic findings, biochemical studies have identified SEs mediating BMP re- pression in cis-regulatory modules (CRMs) of the msh versus ind genes. Mad/Med/Shn complexes bind with higher affinity to an SE site in the ind CRM than to those in the msh CRM (37). This difference in binding affinities is relevant in vivo because replacing
- Glial: levels 0-1
- Neural: levels 0-1

Logical rules
- Patched: level 1 if not Hh; otherwise 0
   inputs: Hh (inhibits)
   PMID 12192414
- Smo: level 1 if not Ptc; otherwise 0
   inputs: Patched (inhibits)
- Pka: level 1 if not Smo; otherwise 0
   inputs: Smo (inhibits)
- Ci (Ci_act): level 1 if Smo and not en; otherwise 0
   inputs: en (inhibits), Smo (activates)
   PMID 8985186, PMID 9435291
- Ci (Ci_rep): level 1 if Pka and not en; otherwise 0
   inputs: en (inhibits), Pka (activates)
   PMID 8985186, PMID 9435291
- Fz: level 1 if Wg; otherwise 0
   inputs: Wg (activates)
- Arm: level 1 if Fz; otherwise 0
   inputs: Fz (activates)
- Pan: level 1 if Arm; otherwise 0
   inputs: Arm (activates)
- Rolled or MAPK, dpERK: level 1 if Egfr; otherwise 0
   inputs: Epidermal growth factor receptor (activates)
   PMID 16600911
- Pointed: level 1 if Rl; otherwise 0
   inputs: Rolled or MAPK, dpERK (activates)
- pGro: level 1 if Rl or pGro; otherwise 0
   inputs: pGro (activates), Rolled or MAPK, dpERK (activates)
- Gro: level 1 if not pGro; otherwise 0
   inputs: pGro (inhibits)
- wg: level 1 if Ci_act and not Ci_rep; otherwise 0
   inputs: Ci (Ci_rep) (inhibits), Ci (Ci_act) (activates)
- en: level 1 if Pan; otherwise 0
   inputs: Pan (activates)
- hh: level 1 if en and not Ci_rep; otherwise 0
   inputs: en (activates), Ci (Ci_rep) (inhibits)
- vnd: level 1 if Pnt and not ind; otherwise 0
   inputs: Pointed (activates), ind (inhibits)
- ind: level 1 if not vnd and not Gro; otherwise 0
   inputs: vnd (inhibits), Gro (inhibits)
- msh: level 1 if not vnd and not ind; otherwise 0
   inputs: vnd (inhibits), ind (inhibits)
- Glial: level 1 if msh and (en or wg); otherwise 0
   inputs: en (activates), msh (activates), wg (activates)
- Neural: level 1 if (vnd or ind or msh) and (wg or en); otherwise 0
   inputs: en (activates), msh (activates), vnd (activates), wg (activates), ind (activates)